Retina layer formation enabled by chm Drer
Organism: Danio rerio
Type: Gene Ontology causal activity model
Gene products: chm

Activities:
1. activity of chm [mutant phenotype: PMID 33755601]
   is causally upstream of or within compound eye corneal lens development [mutant phenotype: PMID 33755601]

2. activity of chm [mutant phenotype: PMID 33755601]
   is causally upstream of or within retina layer formation [mutant phenotype: PMID 33755601]

3. activity of chm [mutant phenotype: PMID 33755601]
   is causally upstream of or within cholesterol metabolic process [mutant phenotype: PMID 33755601]